CMP-3-deoxy-D-manno-octulosonate biosynthesis in Alcanivorax borkumensis (strain ATCC 700651 / DSM 11573 / NCIMB 13689 / SK2)

Class: Nucleotide-sugar biosynthesis

Sub-pathway: CMP-3-deoxy-D-manno-octulosonate from 3-deoxy-D-manno-octulosonate and CTP
Step 1 of 1: 3-deoxy-manno-octulosonate cytidylyltransferase, gene kdsB (ABO_1057), UniProt Q0VQP3, EC 2.7.7.38
  3-deoxy-alpha-D-manno-oct-2-ulosonate + CTP = CMP-3-deoxy-beta-D-manno-octulosonate + diphosphate [RHEA:23448]
  Location: Cytoplasm
  Evidence for the pathway: by sequence model
